(4E)-5-(4-hydroxyphenyl)-3-oxopent-4-enoic acid (cpd23295) in ModelSEED biochemistry

formula C11H9O4, charge -1, mass 206.0; SMILES O=C([O-])CC(=O)/C=C/c1ccc(O)cc1; InChIKey VKCHGHDJFMXENE-ZZXKWVIFSA-M

Synonyms: 4-coumaroyl-diketide; 4-coumaroyldiketide; p-coumaroyl-diketide; p-coumaroyldiketide

MetaCyc CPD-12208

Formed in:
- p-Coumaroyl-diketide-CoA => CoA + (4E)-5-(4-hydroxyphenyl)-3-oxopent-4-enoic acid (rxn21580)
- H2O + p-Coumaroyl-diketide-CoA => CoA + H+ + (4E)-5-(4-hydroxyphenyl)-3-oxopent-4-enoic acid (rxn58930)
Consumed in:
- H+ + Cinnamoyl-CoA + (4E)-5-(4-hydroxyphenyl)-3-oxopent-4-enoic acid <=> CoA + CO2 + (1E,6E)-1-(4-hydroxyphenyl)-7-phenylhepta-1,6-diene-3,5-dione (rxn21581)
- H+ + 4-Coumaroyl-CoA + (4E)-5-(4-hydroxyphenyl)-3-oxopent-4-enoic acid <=> CoA + CO2 + Bisdemethoxycurcumin (rxn57029)
- H+ + Feruloyl-CoA + (4E)-5-(4-hydroxyphenyl)-3-oxopent-4-enoic acid <=> CoA + CO2 + Demethoxycurcumin (rxn58754)